A KEGG ortholog group

Pathways:
- Complement and coagulation cascades (map04610)
- Pertussis (map05133)

Diseases:
- Complement regulatory protein defects (H00106)

The ortholog described above: complement component 4 binding protein beta
KEGG ortholog K04003
Symbol: C4BPB

Genes in model organisms:
- Homo sapiens (human): C4BPB
- Rattus norvegicus (rat): C4bpb

References:
- Trouw LA et al. C4b-binding protein binds to necrotic cells and DNA, limiting DNA release and inhibiting complement activation. J Exp Med 201:1937-48 (2005) doi:10.1084/jem.20050189
